Ortholog: proteoglycan 3
KEGG ortholog K25722
Symbol: PRG3

Genes in model organisms:
- Homo sapiens (human): PRG3
